DA transport in Acinetobacter baumannii AYE
Subsystem of iCN718, a genome-scale metabolic model of Acinetobacter baumannii AYE. It holds 1 reaction.

1. Deoxyadenosine transport in via proton symport
   Deoxyadenosine [extracellular space] + H+ [extracellular space] → Deoxyadenosine [cytosol] + H+ [cytosol]